Drug: Aceglutamide aluminum (JAN/USAN)
KEGG drug D01660
Also called: Glumal (TN)

Properties
- Formula: (C7H11N2O4)5. Al3(OH)4
- Exact mass: 1084.3150
- Mol weight: 1084.84

Efficacy
- Anti-ulcerative

Comment
- Chemical structure group: DG01510

Cross-references
- CAS: 12607-92-0
- PubChem: 7848723
- ChEBI: 31161
- LigandBox: D01660
